Organism: Homo sapiens
Specific function: Antiporter transporting nucleotide sugars such as UDP-N-acetylglucosamine (UDP-GlcNAc), UDP-glucose (UDP-Glc) and GDP-mannose (GDP-Man) pooled in the cytosol into the lumen of the Golgi in exchange for the corresponding nucleosides monophosphates (UMP for UDP-sugars and GMP for GDP-sugars). May take part in heparan sulfate synthesis by supplying UDP-Glc-NAc, the donor substrate, and thus be involved in growth factor signaling.

Gene Ontology
Biological process: carbohydrate transport
Cellular component: Golgi membrane; integral to membrane
Molecular function: nucleotide-sugar transmembrane transporter activity

Protein: UDP-N-acetylglucosamine/UDP-glucose/GDP-mannose transporter (gene SLC35D2, UniProt Q76EJ3, HMDBP11933, locus 9q22.32); also called Homolog of Fringe connection protein 1, SQV7-like protein, Solute carrier family 35 member D2, UDP-galactose transporter-related protein 8, HFRC1, SQV7L, UGTrel8